Relations of Homo sapiens ABCC9 in Comparative Toxicogenomics Database, through Pathway Commons
Pathway Commons computed the links between genes from records about chemicals. Many just mean that two genes share a chemical or a treatment in the cited papers.

ABCC9 is affected by 2,3,7,8-tetrachlorodibenzodioxine [PMID 22298810, 26159488]; 2-palmitoylglycerol [PMID 37199045]; 4,4'-sulfonyldiphenol [PMID 31601247]; CGP 52608 [PMID 28238834]; Docetaxel [PMID 19944135]; MeIQx [PMID 20816883]; N(alpha)-methyl-L-tryptophan [PMID 31054353]; N,N,N',N'-tetrakis(2-pyridylmethyl)ethylenediamine [PMID 12756304]; O-methyleugenol [PMID 32234424]; S-(1,2-dichlorovinyl)-L-cysteine [PMID 35811015]; aflatoxin B1 [PMID 22100608, 27153756]; aflatoxin M1 [PMID 30928695]; benzo[a]pyrene [PMID 22316170, 27901495, 32234424]; cisplatin [PMID 27594783]; copper(II) sulfate [PMID 19549813]; cyclosporin A [PMID 27989131]; diallyl trisulfide [PMID 34995734]; doxorubicin [PMID 29803840]; endosulfan [PMID 26159488]; ivermectin [PMID 32959892]; lipopolysaccharide [PMID 35811015]; niclosamide [PMID 36318118]; paracetamol [PMID 26690555, 29067470]; perfluorononanoic acid [PMID 32588087]; permethrin [PMID 37047231].
ABCC9 is affected by progesterone [PMID 20726854, 20864642]; sunitinib [PMID 31533062]; triclosan [PMID 30510588]; zinc sulfate [PMID 12756304].
ABCC9 is in a complex with RORA.